Target: OTUD7B
Organism: Homo sapiens
Identifier: Q6GQQ9
Protein name: OTU domain-containing protein 7B

Regulation collected from pathway and interaction resources:
GSK3B (Glycogen synthase kinase-3 beta) activates OTUD7B [NetworKIN, PhosphoNetworks, Wang; PMID 17570479]
Signalling regulators without a cited paper, each activates OTUD7B: ACVR1, AURKB, BTK, CDK4, CDK5, CDK6, CDK7, CLK2, DCLK2, FYN, IRAK3, MAP2K6, MAP3K7, MAPK1, MKNK1, PAK1, PRKACB, PRKCI, PXK, SRPK1, STK4, STYK1, SYK, TESK2, TGFBR2, TNK2, TRIB3, WEE1 [Wang]; AKT1, BMPR1B, CHEK2, IRAK1, RAF1 [PhosphoNetworks, Wang]
AR (Androgen receptor) regulates transcription of OTUD7B [HTRIdb; PMID 20610535]
FOXP3 (Forkhead box protein P3) regulates transcription of OTUD7B [HTRIdb; PMID 20554955]
hsa-miR-218 targets the mRNA of OTUD7B [miRTarBase; PMID 24501422]
hsa-miR-500;hsa-miR-500*;hsa-miR-500a* targets the mRNA of OTUD7B [ncRDeathDB; PMID 25595906]
hsa-miR-500;hsa-miR-500a targets the mRNA of OTUD7B [miRTarBase, ncRDeathDB; PMID 25595906]
hsa-miR-500b-3p targets the mRNA of OTUD7B [ncRDeathDB; PMID 25595906]
hsa-miR-500b-5p targets the mRNA of OTUD7B [ncRDeathDB; PMID 25595906]
Binding partners, no direction known: CCDC50 [IntAct, Lit-BM-17, SPIKE; PMID 18029035]; OTUD7B [HINT, NetPath; PMID 27732584, 18178551]; TNIP2 [HINT, SPIKE; PMID 18029035, 30561431]; TRAF6 [HPRD, SPIKE; PMID 11463333, 9928991, 17145710]; UBC [BioGRID, HINT, HPRD, Lit-BM-17; PMID 22179831, 20622874, 23827681, 25723849, 25752577, 26876099, 27732584, 29576527, 31699778, 31937588, 34642328, 12682062]

Intercellular roles and location: intracellular
NetPath pathways: Tumor necrosis factor (TNF) alpha